MNXR137708: 5-diphosphomevalonate carboxylyase

Reaction: isopentenyl phosphate + CO2 = (R)-5-phosphomevalonate
Not balanced or not checked.
EC numbers: 4.1.1.33 (diphosphomevalonate decarboxylase)

The same reaction in each source database:
- ModelSEED rxn13772 (5-diphosphomevalonate carboxylyase): 5-phosphomevalonate = CO2 + Isopentenyl phosphate
